kremen1 (ZFIN:ZDB-GENE-070705-262)
Organism: Danio rerio
Type: Gene Ontology causal activity model

Annotated activities:
- kremen1 acts causally upstream of or within neuromast development [PMID 23891113]
- kremen1 acts causally upstream of or within anterior lateral line neuromast hair cell differentiation [PMID 27550540]
- kremen1 acts causally upstream of or within liver development [PMID 23484855]
- kremen1 acts causally upstream of or within angiogenesis [PMID 22007135]
- kremen1 acts causally upstream of or within posterior lateral line development [PMID 25038040]